iUMNK88_1353: penicillin breakdown
Organism: Escherichia coli UMNK88
2 reactions and 4 genes.

1. Penicillin transport via outer membrane porin (PENGt1)
   Penicillin G [extracellular space] ⇌ Penicillin G [periplasm]
   Genes: UMNK88_275 or UMNK88_1082 or UMNK88_1782 or UMNK88_2764
   MetaNetX MNXR102484

2. 6 aminopenicillanic acid transport via outer membrane porin (6APAt1)
   6 Aminopenicillanic acid [extracellular space] ⇌ 6 Aminopenicillanic acid [periplasm]
   Genes: UMNK88_275 or UMNK88_1082 or UMNK88_1782 or UMNK88_2764
   MetaNetX MNXR95094

Genes: UMNK88_275, UMNK88_1082, UMNK88_1782, UMNK88_2764